Reaction: L-Phenylalanine <-> L-Phenylalanine (SABIO-RK)

Homo sapiens: enzyme, SLC3A2 (P08195), asur4 (O13020). Source: Amino-acid transport by heterodimers of 4F2hc/CD98 and members of a permease family (PMID 9751058).
  L-Phenylalanine => L-Phenylalanine; recombinant; pH 7.4, 22 °C; Km(L-Phenylalanine) 0.00074 M, concentration(L-Phenylalanine) 0.0001 M
Homo sapiens: enzyme, SLC7A5 (Q01650), SLC3A2 (P08195). Source: Human L-type amino acid transporter 1 (LAT1): characterization of function and expression in tumor cell lines (PMID 11557028).
  L-Phenylalanine => L-Phenylalanine; tissue teratocarcinoma cell; rate law Michaelis-Menten; recombinant; pH 7.4; Km(L-Phenylalanine) 1.42e-05 M, concentration(L-Phenylalanine) 1e-06 to 0.0003 M
Mus musculus: enzyme, Slc7a8 (Q9QXW9). Source: LAT2, a new basolateral 4F2hc/CD98-associated amino acid transporter of kidney and intestine (PMID 10574970).
  L-Phenylalanine => L-Phenylalanine; rate law Michaelis-Menten; recombinant; pH 7.5, 22 °C; concentration(L-Phenylalanine) 0 to 0.0001 M, Km(L-Phenylalanine) 1.22e-05 M, Vmax 2.083e-14 ± 3.556e-15 mol/s
Oryctolagus cuniculus: enzyme, SLC7A5 (Q7YQK4). Source: Identification and functional characterization of a Na+-independent large neutral amino acid transporter, LAT1, in human and rabbit cornea (PMID 12824232).
  L-Phenylalanine => L-Phenylalanine; tissue SIRC cell; rate law Michaelis-Menten modified; pH 7.4, 37 °C; rate const. 7.333e-06 ± 1e-05 l g^-1 s^-1, Vmax 3.333e-11 ± 1.667e-12 M s^-1, Km(L-Phenylalanine) 7.3e-05 ± 9e-06 M, concentration(L-Phenylalanine) 1e-05 to 0.002 M
  L-Phenylalanine => L-Phenylalanine; tissue cornea; rate law Michaelis-Menten; pH 7.4, 34 °C; Km(L-Phenylalanine) 3.3e-05 ± 8e-06 M, concentration(L-Phenylalanine) 5e-07 to 5e-05 M
Rattus norvegicus: enzyme, Slc7a8 (Q9WVR6), Slc3a2 (Q794F9), Slc7a8 (Q9WVR6). Source: Identification and functional characterization of a Na+-independent neutral amino acid transporter with broad substrate selectivity (PMID 10391916).
  L-Phenylalanine => L-Phenylalanine; tissue small intestine; rate law Michaelis-Menten; recombinant; pH 7.4; concentration(L-Phenylalanine) 3e-06 to 0.003 M, Km(L-Phenylalanine) 4.5e-05 M
Saccharomyces cerevisiae: enzyme, AGP1 (P25376). Source: Amino acid signaling in Saccharomyces cerevisiae: a permease-like sensor of external amino acids and F-Box protein Grr1p are required for transcriptional induction of the AGP1 gene, which encodes a broad-specificity amino acid permease (PMID 9891035).
  L-Phenylalanine => L-Phenylalanine; recombinant; Vmax 1e-06 mol s^-1 g^-1, Km(L-Phenylalanine) 0.0006 M